Protein–protein interaction (PPI) network and ingenuity pathway analysis (IPA)
DDX3X Biomarker Correlates with Poor Survival in Human Gliomas. Dueng-Yuan Hueng, et al. Int J Mol Sci. 2015 Jul;16(7):15578-15591. PMC4519914, Figure 6

The protein–protein interaction (PPI) network and ingenuity pathway analysis (IPA). (A) The PPI network, as shown in the confidence view, created by the STRING database. DDX3X is controlling hub, and black squares show the protein clusters; (B) The IPA predicted signaling pathways transcriptionally regulated through DDX3X; and (C) The DDX3X-regulated genes including ESR1, and transcription factor SP1 were validated in normal brain tissue and human glioma cell lines. Protein lysates of glioma cell lines including LN229, U87MG, GBM8401 and U118MG were applied to SDS-PAGE and Western blot analysis to quantitate DDX3X, ESR1, and SP1 protein expression. These results are representative of two independent experiments. β-actin served as a loading control.

Possible Homo sapiens genes, matched automatically to the figure's text: EIF1AX, EIF4G1, EIF2S1, EIF4EBP1, EIF4E, EIF3C, PABPC1, SRC, SP1, ELAVL1, DDX3X, BRCA1, NCOA1, NCOA2, NCOA3, IRF3, TANK, PBDC1, TBK1, XPO1, ESR1
